MOS: innate immunity interactions
Curated in InnateDB. Organism: Homo sapiens.

- MOS interacts with ACTN2 (physical association). two hybrid, PMID 25416956